Source: MetaCyc pathway diagram

Processes:
1. 4-isopropylbenzyl alcohol + NAD+ => NADH + p-cumic aldehyde + H+
   catalysed by: CymB
2. p-cumic aldehyde + H2O + NAD+ => 2 H+ + NADH + p-cumate
   catalysed by: CymC
3. 2 H+ + p-cymene + 2 a reduced ferredoxin [iron-sulfur] cluster + O2 => 4-isopropylbenzyl alcohol + H2O + 2 an oxidized ferredoxin [iron-sulfur] cluster
   catalysed by: CymAa

Pathway name: p-cymene degradation to p-cumate

Identifier: PWY-741
